Organism: Citrobacter koseri (strain ATCC BAA-895 / CDC 4225-83 / SGSC4696)

Member: Phospho-N-acetylmuramoyl-pentapeptide-transferase, gene mraY (CKO_03288), UniProt A8ALK9, EC 2.7.8.13
  UDP-N-acetyl-alpha-D-muramoyl-L-alanyl-gamma-D-glutamyl-meso-2,6-diaminopimeloyl-D-alanyl-D-alanine + di-trans,octa-cis-undecaprenyl phosphate = di-trans,octa-cis-undecaprenyl diphospho-N-acetyl-alpha-D-muramoyl-L-alanyl-D-glutamyl-meso-2,6-diaminopimeloyl-D-alanyl-D-alanine + UMP [RHEA:28386]
  Cofactors: Mg(2+)
  Location: Cell inner membrane; Multi-pass membrane protein
  Evidence for the pathway: by sequence model
Member: Biosynthetic peptidoglycan transglycosylase, gene mtgA (CKO_04611), UniProt A8AQ99, EC 2.4.99.28
  [GlcNAc-(1->4)-Mur2Ac(oyl-L-Ala-gamma-D-Glu-L-Lys-D-Ala-D-Ala)](n)-di-trans,octa-cis-undecaprenyl diphosphate + beta-D-GlcNAc-(1->4)-Mur2Ac(oyl-L-Ala-gamma-D-Glu-L-Lys-D-Ala-D-Ala)-di-trans,octa-cis-undecaprenyl diphosphate = [GlcNAc-(1->4)-Mur2Ac(oyl-L-Ala-gamma-D-Glu-L-Lys-D-Ala-D-Ala)](n+1)-di-trans,octa-cis-undecaprenyl diphosphate + di-trans,octa-cis-undecaprenyl diphosphate + H(+) [RHEA:23708]
  Location: Cell inner membrane; Single-pass membrane protein
  Evidence for the pathway: by sequence model
Member: UDP-N-acetylglucosamine 1-carboxyvinyltransferase, gene murA (CKO_04592), UniProt A8AQ80, EC 2.5.1.7
  phosphoenolpyruvate + UDP-N-acetyl-alpha-D-glucosamine = UDP-N-acetyl-3-O-(1-carboxyvinyl)-alpha-D-glucosamine + phosphate [RHEA:18681]
  Location: Cytoplasm
  Function: Cell wall formation. Adds enolpyruvyl to UDP-N-acetylglucosamine.
  Evidence for the pathway: by sequence model
Member: UDP-N-acetylmuramate--L-alanine ligase, gene murC (CKO_03284), UniProt A8ALK5, EC 6.3.2.8
  UDP-N-acetyl-alpha-D-muramate + L-alanine + ATP = UDP-N-acetyl-alpha-D-muramoyl-L-alanine + ADP + phosphate + H(+) [RHEA:23372]
  Location: Cytoplasm
  Function: Cell wall formation.
  Evidence for the pathway: by sequence model
Member: UDP-N-acetylglucosamine--N-acetylmuramyl-(pentapeptide) pyrophosphoryl-undecaprenol N-acetylglucosamine transferase, gene murG (CKO_03285), UniProt A8ALK6, EC 2.4.1.227
  di-trans,octa-cis-undecaprenyl diphospho-N-acetyl-alpha-D-muramoyl-L-alanyl-D-glutamyl-meso-2,6-diaminopimeloyl-D-alanyl-D-alanine + UDP-N-acetyl-alpha-D-glucosamine = di-trans,octa-cis-undecaprenyl diphospho-[N-acetyl-alpha-D-glucosaminyl-(1->4)]-N-acetyl-alpha-D-muramoyl-L-alanyl-D-glutamyl-meso-2,6-diaminopimeloyl-D-alanyl-D-alanine + UDP + H(+) [RHEA:31227]
  Location: Cell inner membrane; Peripheral membrane protein; Cytoplasmic side
  Evidence for the pathway: by sequence model

Pathway: peptidoglycan biosynthesis (cell wall biogenesis) in Citrobacter koseri (strain ATCC BAA-895 / CDC 4225-83 / SGSC4696).
